CITED2 (Homo sapiens): relations recorded in PhosphoSitePlus

CITED2 has its phosphorylation controlled by MAPK1 [PMID 23082118].